Text mining of the figure suggests these Homo sapiens genes: LDHA, HK2, HK1, PKM

Caption: Diagram illustrating lactate and lactylation inhibitors' roles in immune regulation. Shows processes involving glucose, lactate, and inhibitors like GSK2837808A and Oxamate. Includes pathways for immune cell activation, cytotoxicity, and cytokine production, and their influence on immunosuppressive cell proliferation and function
Paper: Lactylation and antitumor immunity. Biao Yang, et al. Front Immunol. 2025;16(NA). PMC12571743, F3
Pathway figure: Diagram illustrating lactate and lactylation inhibitors' roles in immune regulation
